Pathway figure: Nrf2 Signaling Cascade in Breast Cancer: Strategies and Treatment
Paper: Role of Nrf2 Signaling Cascade in Breast Cancer: Strategies and Treatment. Hitesh Kumar, et al. Front Pharmacol. 2022;13:720076. PMC9098811, F2
Possible Mus musculus genes, matched automatically to the figure's text: Keap1, Cul3, 106821731

Caption: Nrf2/Keap1 signaling pathway. Adapted from (). Under © 2019 The Authors. Cancer Medicine published by John Wiley & Sons Ltd. https://creativecommons.org/licenses/by/4.0/.
